Left side:
- cordycepin: CHEBI:29014; formula C10H13N5O3, charge 0; SMILES Nc1ncnc2c1ncn2[C@@H]1O[C@H](CO)C[C@H]1O
- H2O [water]: CHEBI:15377; formula H2O, charge 0; SMILES O
- H(+) [hydron]: CHEBI:15378; formula H, charge 1; SMILES [H+]
Right side:
- 3'-deoxyinosine: CHEBI:229694; formula C10H12N4O4, charge 0; SMILES O=c1[nH]cnc2c1ncn2[C@@H]1O[C@H](CO)C[C@H]1O
- NH4(+) [ammonium]: CHEBI:28938; formula H4N, charge 1; SMILES [NH4+]
Reaction SMILES (left to right): NC1=C2N=CN([C@@H]3O[C@H](CO)C[C@H]3O)C2=NC=N1.[H]O[H].[H+]>>O=C1NC=NC2=C1N=CN2[C@@H]1O[C@H](CO)C[C@H]1O.[H][N+]([H])([H])[H]
Status: approved, chemically balanced.

Enzymes curated in Swiss-Prot (4 proteins, 4 organisms):
- Homo sapiens (Human): ADA, Adenosine deaminase (P00813; physiological direction left-to-right; experimental; PMID:26038697)
- Mus musculus (Mouse): Ada, Adenosine deaminase (P03958; physiological direction left-to-right; experimental; PMID:26038697)
- Bos taurus (Bovine): ADA, Adenosine deaminase (P56658; physiological direction left-to-right; by similarity)
- Rattus norvegicus (Rat): Ada, Adenosine deaminase (Q920P6; physiological direction left-to-right; by similarity)

Literature: PMID:29056419, PMID:26038697

These participants make up RHEA:79047: cordycepin + H2O + H(+) = 3'-deoxyinosine + NH4(+)
